MNXR129817: carboxylesterase

Reaction: ethanol (MNXM1108092) + hexanoate (MNXM1653) + H(+) (MNXM1) = ethyl hexanoate (MNXM52763) + H2O (WATER)
Mass and charge balanced.
Compounds:
- ethanol (MNXM1108092; chebi:16236), C2H6O, charge 0, SMILES CCO
- hexanoate (MNXM1653; chebi:17120), C6H11O2, charge -1, SMILES CCCCCC(=O)[O-]
- H(+) (MNXM1; mnx:PROTON), H, charge 1, SMILES [H+]
- ethyl hexanoate (MNXM52763; chebi:86055), C8H16O2, charge 0, SMILES CCCCCC(=O)OCC
- H2O (WATER; mnx:WATER), H2O, charge 0, SMILES [H]O[H]
EC numbers: 3.1.1.1 (carboxylesterase); 3.1.1.2 (arylesterase)

The same reaction in each source database:
- SABIO-RK 10543: H2O + Ethyl hexanoate = Ethanol + Hexanoate
